MNXR165446: alpha-N-acetylgalactosaminide alpha-2,6-sialyltransferase

Reaction: CMP + a beta-D-galactosyl-(1->3)-[N-acetyl-alpha-neuraminyl-(2->6)]-N-acetyl-alpha-D-galactosaminyl derivative = CMP-N-acetyl-beta-neuraminate + a beta-D-galactosyl-(1->3)-N-acetyl-alpha-D-galactosaminyl derivative
Not balanced or not checked.
Compounds:
- CMP (MNXM1103302; chebi:60377), C9H12N3O8P, charge -2, SMILES NC1=NC(=O)N([C@@H]2O[C@H](COP(=O)([O-])[O-])[C@@H](O)[C@H]2O)C=C1
- a beta-D-galactosyl-(1->3)-[N-acetyl-alpha-neuraminyl-(2->6)]-N-acetyl-alpha-D-galactosaminyl derivative (MNXM742413; chebi:140764), C25H40N2O19*, charge -1, SMILES [*]O[C@H]1O[C@H](CO[C@]2(C(=O)[O-])C[C@H](O)[C@@H](NC(C)=O)[C@H]([C@H](O)[C@H](O)CO)O2)[C@H](O)[C@H](O[C@@H]2O[C@H](CO)[C@H](O)[C@H](O)[C@H]2O)[C@H]1NC(C)=O
- CMP-N-acetyl-beta-neuraminate (MNXM1103953; chebi:57812), C20H29N4O16P, charge -2, SMILES CC(=O)N[C@H]1[C@H]([C@H](O)[C@H](O)CO)O[C@](OP(=O)([O-])OC[C@H]2O[C@@H](N3C=CC(N)=NC3=O)[C@H](O)[C@@H]2O)(C(=O)[O-])C[C@@H]1O
- a beta-D-galactosyl-(1->3)-N-acetyl-alpha-D-galactosaminyl derivative (MNXM730668; chebi:133470), C14H24NO11*, charge 0, SMILES [*]O[C@H]1O[C@H](CO)[C@H](O)[C@H](O[C@@H]2O[C@H](CO)[C@H](O)[C@H](O)[C@H]2O)[C@H]1NC(C)=O
EC numbers: 2.4.3.3 (alpha-N-acetylgalactosaminide alpha-2,6-sialyltransferase)

The same reaction in each source database:
- Rhea 11136: a beta-D-galactosyl-(1->3)-N-acetyl-alpha-D-galactosaminyl derivative + CMP-N-acetyl-beta-neuraminate = a beta-D-galactosyl-(1->3)-[N-acetyl-alpha-neuraminyl-(2->6)]-N-acetyl-alpha-D-galactosaminyl derivative + CMP + H(+)
